# Runt-related transcription factor 3 (gene RUNX3, UniProt Q64131, HMDBP14475); also called Acute myeloid leukemia 2 protein, Core-binding factor subunit alpha-3, Oncogene AML-2, Polyomavirus enhancer-binding protein 2 alpha C subunit, SL3-3 enhancer factor 1 alpha C subunit, SL3/AKV core-binding factor alpha C subunit, CBF-alpha-3, PEA2-alpha C, PEBP2-alpha C

Organism: Mus musculus
Specific function: Forms the heterodimeric complex core-binding factor (CBF) with CBFB. RUNX members modulate the transcription of their target genes through recognizing the core consensus binding sequence 5'-TGTGGT-3', or very rarely, 5'-TGCGGT-3', within their regulatory regions via their runt domain, while CBFB is a non-DNA-binding regulatory subunit that allosterically enhances the sequence-specific DNA-binding capacity of RUNX. The heterodimers bind to the core site of a number of enhancers and promoters, including murine leukemia virus, polyomavirus enhancer, T-cell receptor enhancers, LCK, IL3 and GM-CSF promoters (Probable). May be involved in the control of cellular proliferation and/or differentiation. In association with ZFHX3, upregulates CDKN1A promoter activity following TGF-beta stimulation (By similarity). CBF complexes repress ZBTB7B transcription factor during cytotoxic (CD8+) T cell development. They bind to RUNX-binding sequence within the ZBTB7B locus acting as transcriptional silencer and allowing for cytotoxic T cell differentiation (PubMed:18258917). CBF complexes binding to the transcriptional silencer is essential for recruitment of nuclear protein complexes that catalyze epigenetic modifications to establish epigenetic ZBTB7B silencing (PubMed:23481257).
Domains: Runt (PF00853), RunxI (PF08504)

## Associated metabolites
TGF-beta

## Gene Ontology
Biological process: hemopoiesis; neuron differentiation; neuron projection development; positive regulation of transcription, DNA-dependent; negative regulation of transcription from RNA polymerase II promoter; ossification; hair follicle morphogenesis; regulation of transcription from RNA polymerase II promoter; positive regulation of transcription from RNA polymerase II promoter; protein phosphorylation; axon guidance; negative regulation of cell cycle; chondrocyte differentiation; negative regulation of epithelial cell proliferation; positive regulation of extrinsic apoptotic signaling pathway; cell maturation; regulation of cell differentiation; negative regulation of CD4-positive, alpha-beta T cell differentiation; response to transforming growth factor beta; positive regulation of CD8-positive, alpha-beta T cell differentiation
Cellular component: cytosol; cytoplasm; nucleus; nucleolus; intracellular membrane-bounded organelle; nucleoplasm; chromatin; core-binding factor complex
Molecular function: ATP binding; DNA binding; RNA polymerase II core promoter proximal region sequence-specific DNA binding; DNA-binding transcription factor activity, RNA polymerase II-specific; sequence-specific double-stranded DNA binding; RNA polymerase II transcription regulatory region sequence-specific DNA binding; histone deacetylase binding; SMAD binding

## References
PMID 19468303, PMID 16651517, PMID 7607690, PMID 7607689, PMID 11733147, PMID 18258917, PMID 21151104